ModE regulon
Burkholderia xenovorans LB400, RegPrecise 3

Biological process: Molybdenum homeostasis
Effector: Molybdate
Regulator family: ModE
Regulator locus tag: Bxe_B2851
Regulog: ModE - Burkholderia
Regulator type: Transcription factor
Regulation mode: repressor (activator)
Size: 6 genes in 2 operons
Method: comparative genomics reconstruction; positions are relative to the first gene's start codon

Regulated operons:
Operon modA-modB-modC
  Site: CGTTATAACCTTTCATATATTACG at -72 (score 5.8)
  modA (Bxe_B2848): Molybdate ABC transporter, substrate-binding protein
  modB (Bxe_B2849): Molybdate ABC transporter, permease protein
  modC (Bxe_B2850): Molybdate ABC transporter, ATP-binding protein
Operon modB-modA-modC
  Site: CGTTACGTCGTTCATTTCACAACG at -37 (score 5.1)
  modB (Bxe_B1479): Molybdate ABC transporter, permease protein
  modA (Bxe_B1480): Molybdate ABC transporter, substrate-binding protein
  modC (Bxe_B1481): Molybdate ABC transporter, ATP-binding protein
